DDT
Aedes aegypti, Comparative Toxicogenomics Database, MeSH D003634

Interactions in context:
- GSTE2 protein results in increased metabolism of and results in decreased susceptibility to DDT (PMID 15944082)
- PARA protein affects the susceptibility to DDT (PMID 29064635)
- PARA protein affects the susceptibility to [diethyl maleate co-treated with DDT] (PMID 29064635)
- PARA protein affects the susceptibility to [Piperonyl Butoxide co-treated with DDT] (PMID 29064635)
